Organism: Shewanella loihica (strain ATCC BAA-1088 / PV-4)

Sub-pathway: 2-hydroxy-3-oxobutyl phosphate from D-ribulose 5-phosphate
Step 1 of 1: 3,4-dihydroxy-2-butanone 4-phosphate synthase, gene ribB (Shew_0040), UniProt A3Q8W5, EC 4.1.99.12
  D-ribulose 5-phosphate = (2S)-2-hydroxy-3-oxobutyl phosphate + formate + H(+) [RHEA:18457]
  Cofactors: Mg(2+), Mn(2+)
  Evidence for the pathway: by sequence model

Sub-pathway: 5-amino-6-(D-ribitylamino)uracil from GTP
Step 1 of 4: GTP cyclohydrolase-2, gene ribA (Shew_2446), UniProt A3QFR4, EC 3.5.4.25
  GTP + 4 H2O = 2,5-diamino-6-hydroxy-4-(5-phosphoribosylamino)-pyrimidine + formate + 2 phosphate + 3 H(+) [RHEA:23704]
  Cofactors: Zn(2+)
  Evidence for the pathway: by sequence model

Sub-pathway: riboflavin from 2-hydroxy-3-oxobutyl phosphate and 5-amino-6-(D-ribitylamino)uracil
Step 1 of 2: 6,7-dimethyl-8-ribityllumazine synthase, gene ribH (Shew_1190), UniProt A3QC62, EC 2.5.1.78
  (2S)-2-hydroxy-3-oxobutyl phosphate + 5-amino-6-(D-ribitylamino)uracil = 6,7-dimethyl-8-(1-D-ribityl)lumazine + phosphate + 2 H2O + H(+) [RHEA:26152]
  Evidence for the pathway: by sequence model

Pathway: riboflavin biosynthesis (cofactor biosynthesis) in Shewanella loihica (strain ATCC BAA-1088 / PV-4).
